MNXR123137: enoyl-[acyl-carrier-protein] reductase (NADH)

Reaction: NADH (MNXM10) + H(+) (MNXM1) + O-[S-(2E,5Z-dodecadienoylpantetheine)-4'-phosphoryl]-L-serine residue (MNXM728013) = O-[S-(5Z-dodecenoylpantetheine)-4'-phosphoryl]-L-serine residue (MNXM11092) + NAD(+) (MNXM8)
Mass and charge balanced.
EC numbers: 1.3.1.9 (enoyl-[acyl-carrier-protein] reductase (NADH))

The same reaction in each source database:
- MetaCyc RXN0-2145: NAD+ + a (5Z)-dodec-5-enoyl-[acp] <= a (2E,5Z)-dodeca-3,5-dienoyl-[acp] + NADH + H+
